An enzyme

Name of this enzyme: Deleted entry
EC 2.7.1.97
Class: Transferases > Transferring phosphorus-containing groups > Phosphotransferases with an alcohol group as acceptor

Comment
- Deleted entry: opsin kinase. Identical with EC 2.7.11.14, rhodopsin kinase

History
- EC 2.7.1.97 created 1978, deleted 1992
